Slc25a5: innate immunity interactions
Curated in InnateDB. Organism: Mus musculus.

Eed physically associates with Slc25a5 (physical association). coimmunoprecipitation, stem cell, embryo, PMID 24457600